Pathway figure: Pathway map of PIK3CA/AKT
Paper: Chemosensitization of HT29 and HT29-5FU Cell Lines by a Combination of a Multi-Tyrosine Kinase Inhibitor and 5FU Downregulates ABCC1 and Inhibits PIK3CA in Light of Their Importance in Saudi Colorectal Cancer. Ashraf N. Abdalla, et al. Molecules. 2021 Jan;26(2):334. PMC7827067, F2
Possible Homo sapiens genes, matched automatically to the figure's text: VBP1, SHE, HRAS, GRB2, CR1, CAT, RELA, NFKBIA, PDPK1, PTEN, GSK3B, NDUFA13, PLAU, BAD, CDK2, VTN, ERBB2, CFTR, MAPK7, PTPN12, MINK1, CDK1, MYO3A, CDK14, CDK3, MYO3B

Caption: (A) Pathway map of PIK3CA/AKT. Symbols looking like a thermometer represent the kinase analysis data. Red color represents protein levels of phosphorylation. (B) Peptides with the highest signals in the PI3K/AKT network (PIK3CA red-circled).
